MNXR112446: (2S)-2-amino-4-deoxychorismate:L-glutamate aminotransferase

Reaction: (2S)-2-amino-4-deoxychorismate + L-glutamate = chorismate + L-glutamine
Mass and charge balanced.
Compounds:
- (2S)-2-amino-4-deoxychorismate (MNXM2042; chebi:58792), C10H10NO5, charge -1, SMILES C=C(O[C@H]1C=CC=C(C(=O)[O-])[C@@H]1[NH3+])C(=O)[O-]
- L-glutamate (MNXM741173; chebi:29985), C5H8NO4, charge -1, SMILES [NH3+][C@@H](CCC(=O)[O-])C(=O)[O-]
- chorismate (MNXM337; chebi:29748), C10H8O6, charge -2, SMILES C=C(O[C@@H]1C=C(C(=O)[O-])C=C[C@H]1O)C(=O)[O-]
- L-glutamine (MNXM37; chebi:58359), C5H10N2O3, charge 0, SMILES NC(=O)CC[C@H]([NH3+])C(=O)[O-]
EC numbers: 2.6.1.85 (aminodeoxychorismate synthase); 2.6.1.86 (2-amino-4-deoxychorismate synthase)

The same reaction in each source database:
- KEGG R08956 ((2S)-2-amino-4-deoxychorismate:L-glutamate aminotransferase): 2-Amino-2-deoxyisochorismate + L-Glutamate <=> Chorismate + L-Glutamine
- MetaCyc RXN-9028: (2S)-2-amino-4-deoxy-chorismate + L-glutamate <=> chorismate + L-glutamine
- Rhea 25512: (2S)-2-amino-4-deoxychorismate + L-glutamate = chorismate + L-glutamine
- SABIO-RK 15416: L-Glutamine + Chorismate = L-Glutamate + 2-Amino-2-deoxyisochorismic acid
- ModelSEED rxn13801 ((2S)-2-amino-4-deoxychorismate:L-glutamate aminotransferase; (2S)-2-amino-4-deoxychorismate:2-oxoglutarate aminotransferase; 2-amino-2-deoxyisochorismate synthase; 2-amino-4-deoxychorismate synthase; ADIC synthase; R08956; SgcD): L-Glutamine + Chorismate = L-Glutamate + 2-amino-2-deoxyisochorismic acid
- ModelSEED rxn13982 ((2S)-2-amino-4-deoxychorismate:L-glutamate aminotransferase): L-Glutamate + 2-Amino-2-deoxyisochorismate = L-Glutamine + H+ + Chorismate
